# Dopaquinone + L-Cysteine <=> Cysteinyldopa
KEGG reaction R08848

Equation
Dopaquinone + L-Cysteine <=> Cysteinyldopa

Compounds
L-Cysteine (C00097, C3H7NO2S)
Dopaquinone (C00822, C9H9NO4)
Cysteinyldopa (C17935, C12H16N2O6S)

Substrate-product pairs
Dopaquinone / Cysteinyldopa (RC02644)
L-Cysteine / Cysteinyldopa (RC02645)

Pathways
Tyrosine metabolism (map00350)

Comment
non-enzymatic
